# Nafarelin
KEGG compound C07613

Properties
- Formula: C66H83N17O13
- Exact mass: 1321.6356
- Mol weight: 1322.47

Comment
- Same as: D08241

Cross-references
- CAS: 76932-56-4
- PubChem: 9815
- ChEBI: 7445
- J-GLOBAL: J34.476A
